# BRAF (B-Raf proto-oncogene, serine/threonine kinase)

Organism: Gallus gallus
Source: PhosphoSitePlus regulatory sites

Modified sites with a known effect (3):
- S365 phosphorylation: GQRDRSSsAPNVHIN | function: molecular association, regulation; enzymatic activity, inhibited | protein binding: 14-3-3 beta (induced) | PMID 16702958
- S486 phosphorylation: KTLGRRDsSDDWEIP | function: enzymatic activity, induced | note: important for cell differentiation | PMID 16702958
- S769 phosphorylation: PKIHRSAsEPSLNRA | function: molecular association, regulation; enzymatic activity, induced | protein binding: 14-3-3 beta (induced) | note: effect on kinase activity measured in vitro | PMID 16702958

Protein type: EC 2.7.11.1; KINASE; Kinase, protein; Oncoprotein; Protein kinase, Ser/Thr (non-receptor); Protein kinase, TKL
UniProt: Q04982
